ZDB-PUB-200820-2 arl13b, cerebellum development, Joubert syndrome
GO-CAM causal activity model. Organism: Danio rerio.

Steps, upstream to downstream:
1. activity of arl13b
   is causally upstream of or within step 3 (cerebellar granular layer development) [PMID 32812127]; step 2 (cerebellar Purkinje cell layer development) [PMID 32812127]

2. cerebellar Purkinje cell layer development
   occurs in: Purkinje cell layer corpus cerebelli

3. cerebellar granular layer development
   occurs in: granular layer corpus cerebelli

Gene products: arl13b